Organism: Homo sapiens
Assembly: Heterodimer

Components:
ATF3 (Cyclic AMP-dependent transcription factor ATF-3, UniProt P18847), 1 copy
MAFF (Transcription factor MafF, UniProt Q9ULX9), 1 copy

Evidence: physical interaction evidence used in manual assertion (ECO:0000353); intact:EBI-26589630
References: PMID 32922364, PMID 28186491, PMID 23661758

Complex: bZIP transcription factor complex, ATF3-MAFF
Complex Portal accession: CPX-6480

Transcription factor complex which binds to a specific DNA consensus sequence to regulate transcription. The DNA recognition sequence depends on the composition of the bZIP dimer with the complex either binding to the preferred region of one of the partners or to a novel bZIP cognate site.

Properties: Dimerization is mediated by the basic leucine-zipper (bZIP) 60-80 amino acid domain, consisting of a highly conserved DNA binding basic region and a more diversified leucine zipper dimerization region. The latter domain adopts an alpha helical structure where leucine, or leucine-like, side chains line up on the same side of the helix and interact with the alpha helix of the leucine zipper of the other family member to enable dimer formation. DNA binding specificity appears to be linked to low-affinity binding sites which guide transcription factors to their cognate target sites.

Gene Ontology: RNA polymerase II transcription regulatory region sequence-specific DNA binding (GO:0000977); RNA polymerase II transcription regulator complex (GO:0090575); nucleus (GO:0005634); DNA-binding transcription factor activity, RNA polymerase II-specific (GO:0000981); regulation of transcription by RNA polymerase II (GO:0006357)